Possible Homo sapiens genes, matched automatically to the figure's text: GC, AR, SP1

Caption: a | Classic steroid sinalling pathway. Steroids enter cells through mechanisms that are still not understood. Some steroid receptors, such as glucocorticoid (GC) and androgen (A) receptors (GR and AR, respectively), are primarily in the cytoplasm as monomers bound to heat shock proteins (HSPs). Others, such as the oestrogen (E) receptor (ER), are located as monomers primarily in the nucleus, although a small percentage may also be bound to HSPs in the cytoplasm (not shown). In the case of GC and A, steroid binding to cytoplasmic receptors triggers release from the HSPs, receptor dimerization, alterations in receptor conformation and nuclear localization. In the case of E, the sex steroid binds to nuclear receptors to promote dimerization and changes in receptor conformation. In all cases, nuclear dimerized receptors then bind to specific steroid-response elements (SREs) and interact with various co-regulators to modulate gene transcription through either repression or activation. b | Tethered steroid signalling. Nuclear steroid receptors can also modulate gene expression without direct DNA binding. In this case, they bind to other transcription factors, such as AP1 or SP1, to either repress or activate transcription.
Paper: Nuclear receptors outside the nucleus: extranuclear signalling by steroid receptors. Ellis R. Levin, et al. Nat Rev Mol Cell Biol. ;17(12):783-797. PMC5649368, Figure 1
Pathway figure: Nuclear receptors outside the nucleus: extranuclear signalling by steroid receptors
